Curated chemical-gene interactions, Comparative Toxicogenomics Database
Organism: Caenorhabditis elegans

Interactions in context:
- SLC13A2 protein results in increased uptake of the compound (PMID 12826022)

Compound: Citric Acid (MeSH D019343)
